Source: MetaCyc pathway diagram

Processes:
1. nitrate + NADPH + H+ => nitrite + NADP+ + H2O
   catalysed by: assimilatory nitrate reductase (NADPH) (needs or is activated by FAD, MoO2-molybdopterin cofactor, heme b) (inhibited by p-hydroxymercuribenzoate)
2. 5 H+ + 3 NAD(P)H + nitrite => 2 H2O + ammonium + 3 NAD(P)+
   catalysed by: assimilatory nitrite reductase (needs or is activated by FAD, siroheme, a [4Fe-4S] iron-sulfur cluster) (inhibited by HS-, o-phenanthroline, hydrogensulfite, hydrogen cyanide, CO)
3. glu + ATP + ammonium => gln + ADP + phosphate + H+
   catalysed by: GS1; glutamine synthetase; GlnT; GlnA; glutamine synthetase, type II; glutamine synthetase, type II (octamer); glutamine synthetase, type II (tetramer); GluN; glutamine synthetase, type IV; GlnA (needs or is activated by Mn2+) (inhibited by CTP, ser, AMP, D,L-α-methylphosphinothricin, 2-amino-3-(phosphomethylphosphinyl)propanoate, ala, L-methionine-D,L-sulphoximine, D,L-cyclohexanephosphinothricin, D-glucosamine 6-phosphate, trp, gly, his, carbamoyl phosphate, D,L- γ-hydroxyphosphinothricin, L-phosphinothricin, γ-methylphosphinothricin); GlnN
4. 2-oxoglutarate + ammonium + NADPH + H+ <=> glu + H2O + NADP+
   catalysed by: Gdh (inhibited by PLP, N-ethylmaleimide); glutamate dehydrogenase 2 (NADP-dependent); glutamate synthase (GltB, GltD); GdhB (inhibited by glu, succinate, NADP+, hydroxylamine); glutamate dehydrogenase 1 (NADP-dependent); GdhA (inhibited by L-homoserine, gln, D-glt)

This is the pathway nitrate reduction V (assimilatory)

Identifier: PWY-5675
